Organism: Homo sapiens
Source: PanglaoDB, cell type

Members (77):
ADRB2, AEBP1, AIF1, ALDH1A2, APBB1IP, BIN2, C1QB, C5AR1, CCL3, CCL4, CCR5, CCRL2, CD180, CD40, CD53, CEBPA, CLEC10A, CLEC3B, CMTM6, COLEC12, CSF1R, CSF3R, CTSS, CX3CR1, CYFIP1, CYTH4, EGR1, ENTPD1, FCGR1A, FCGR3A, FCGR3B, FOS, GPR183, GPR34, HPGDS, IL10RA, IL21R, ITGAM, ITGAX, ITGB5, LAG3, LAIR1, LPCAT2, LTC4S, MAFB, MERTK, MRC2, MYO1F, OLFML3, OTULINL
P08074, P22272, P2RX7, P2RY12, P2RY13, P2RY6, PF4, PTAFR, PTGDS, PTGS1, S100A8, S100A9, SALL1, SKI, SLC2A5, SLCO2B1, SPHK1, STING1, SUSD3, TBXAS1, TCIRG1, TFF3, TGFBR1, TMEM119, TREM2, UCP2, VAV1

Category: Microglia